Pathway figure: Adipokine crosstalk mediating cartilage degradation in osteoarthritis
Paper: Systemic implications of osteoarthritis: from local degeneration to systemic metabolic Dysregulation. Jing Luo, et al. J Transl Med. 2026;24(NA). PMC13292592, F2

Caption: Adipokine crosstalk mediating cartilage degradation in osteoarthritis. This figure details the endocrine pathways by which adipose tissue promotes articular inflammation and damage. Adipose tissue, originating from both systemic depots (visceral/subcutaneous load) and local sources such as the infrapatellar fat pad (IPFP), functions as an endocrine organ secreting adipokines. These messengers are transported via circulation to the joint target. Pro-inflammatory adipokines, specifically leptin and resistin (red arrows), are actively transported to the joint environment, while protective, anti-inflammatory adiponectin signaling is impaired (blue arrow with ‘X’). In the joint microenvironment (right inset), leptin and resistin bind to specific receptors on chondrocytes, triggering the activation of the NF-κB signaling pathway. This nuclear activation leads to the upregulation and release of catabolic enzymes, including matrix metalloproteinases (MMPs) and ADAMTS (a disintegrin and metalloproteinase with thrombospondin motifs), resulting in the degradation of the extracellular matrix (ECM), cartilage erosion, and concurrent synovial inflammation
